Curated chemical-gene interactions, Comparative Toxicogenomics Database
Organism: Mus musculus

Interactions in context:
- IDH2 protein mutant form results in increased abundance of the compound (PMID 27469509)
- Triazines inhibits the reaction [IDH2 protein mutant form results in increased abundance of the compound] (PMID 27469509)

Effects on cell and tissue processes:
- [Doxorubicin affects carbohydrate derivative metabolic process] which results in decreased abundance of the compound, in Heart (PMID 36100043)
- [Arsenic affects carbohydrate metabolic process] which results in decreased abundance of the compound, in Serum (PMID 37888683)
- GW 4064 inhibits the reaction [[Arsenic affects carbohydrate metabolic process] which results in decreased abundance of the compound], in Serum (PMID 37888683)
- celastrol inhibits the reaction [[Dietary Fats affects glycolytic process] which results in decreased abundance of the compound], in Quadriceps Muscle (PMID 35679966)
- [Dietary Fats affects glycolytic process] which results in decreased abundance of the compound, in Quadriceps Muscle (PMID 35679966)

Compound: glucose-1-phosphate (MeSH C031590)
